MNXR194414: reaction in the MetaNetX namespace

Reaction: chrodrimanin T (MNXM1119465) + H(+) (MNXM1) + O2 (MNXM735438) + NADPH (MNXM738702) = chrodrimanin A (MNXM1119469) + NADP(+) (MNXM5) + H2O (WATER)
Mass and charge balanced.
Compounds:
- chrodrimanin T (MNXM1119465; chebi:156414), C25H30O6, charge 0, SMILES C[C@H]1OC(=O)C2=C(O)C=C3O[C@@]4(C)CC[C@H]5C(C)(C)C(=O)C=C[C@]5(C)[C@@H]4CC3=C2[C@H]1O
- H(+) (MNXM1; mnx:PROTON), H, charge 1, SMILES [H+]
- O2 (MNXM735438; chebi:15379), O2, charge 0, SMILES O=O
- NADPH (MNXM738702; chebi:57783), C21H26N7O17P3, charge -4, SMILES NC(=O)C1=CN([C@@H]2O[C@H](COP(=O)([O-])OP(=O)([O-])OC[C@H]3O[C@@H](N4C=NC5=C4N=CN=C5N)[C@H](OP(=O)([O-])[O-])[C@@H]3O)[C@@H](O)[C@H]2O)C=CC1
- chrodrimanin A (MNXM1119469; chebi:156418), C25H30O7, charge 0, SMILES C[C@H]1OC(=O)C2=C(O)C=C3O[C@@]4(C)[C@@H](O)C[C@H]5C(C)(C)C(=O)C=C[C@]5(C)[C@@H]4CC3=C2[C@H]1O
- NADP(+) (MNXM5; chebi:58349), C21H25N7O17P3, charge -3, SMILES NC(=O)C1=CC=C[N+]([C@@H]2O[C@H](COP(=O)([O-])OP(=O)([O-])OC[C@H]3O[C@@H](N4C=NC5=C4N=CN=C5N)[C@H](OP(=O)([O-])[O-])[C@@H]3O)[C@@H](O)[C@H]2O)=C1
- H2O (WATER; mnx:WATER), H2O, charge 0, SMILES [H]O[H]

The same reaction in each source database:
- Rhea 65336: chrodrimanin T + NADPH + O2 + H(+) = chrodrimanin A + NADP(+) + H2O
